Pathway figure: Schematic representation of the PAME-induced G2/M arrest in hBM-MSCs
Paper: Palmitic Acid Methyl Ester Induces G2/M Arrest in Human Bone Marrow-Derived Mesenchymal Stem Cells via the p53/p21 Pathway. Jian-Hong Lin, et al. Stem Cells Int. 2019;2019:7606238. PMC6915012, F7
Automatic matches of the figure's words to Homo sapiens gene names (unchecked): MDM2, AKT1, CDK1

Caption: Schematic representation of the PAME-induced G2/M arrest in hBM-MSCs. PAME decreased the expression of Mdm2, which in turn reduced the degradation of p53, subsequently upregulating the expression of Cdk1 and cyclin B1 through suppression of the p21 protein level, and eventually caused cell cycle arrest at the G2/M phase.
